Reaction: H2O + Bacillithiol-S-bimane <-> Glucosamine malate + S-Bimanylcysteine (SABIO-RK)

Bacillus anthracis: In linear amides (EC 3.5.1).
  H2O + Bacillithiol-S-bimane => S-Bimanylcysteine + Glucosamine malate; rate law Michaelis-Menten; recombinant; pH 7.4, 37 °C; concentration(unknown compound) 0.0005 to 0.1 mg/ml, concentration(Bacillithiol-S-bimane) 0 to 0.005 M, kcat 0.031 ± 0.0033 s^-1
Bacillus anthracis: In linear amides (EC 3.5.1), bshB1 (Q81ST8). Source: Cross-functionalities of Bacillus deacetylases involved in bacillithiol biosynthesis and bacillithiol-S-conjugate detoxification pathways (PMID 23758290).
  Bacillithiol-S-bimane + H2O => Glucosamine malate + S-Bimanylcysteine; rate law Michaelis-Menten; recombinant; pH 7.4, 37 °C; kcat/Km(Bacillithiol-S-bimane) 0.7 ± 0.13 M^-1 s^-1, concentration(unknown compound) 0.0075 to 0.1 mg/ml, kcat 0.0002 ± 1e-05 s^-1, Km(Bacillithiol-S-bimane) 0.00032 ± 5e-05 M